Reaction: NADP(+) + 4alpha-hydroxyformyl-4beta-methyl-5alpha-cholest-8-en-3beta-ol = 4alpha-hydroxymethyl-4beta-methyl-5alpha-cholest-8-en-3beta-ol + O2 + NADPH
Not balanced or not checked.
Compounds:
- NADP(+) (MNXM5; chebi:58349), C21H25N7O17P3, charge -3, SMILES NC(=O)C1=CC=C[N+]([C@@H]2O[C@H](COP(=O)([O-])OP(=O)([O-])OC[C@H]3O[C@@H](N4C=NC5=C4N=CN=C5N)[C@H](OP(=O)([O-])[O-])[C@@H]3O)[C@@H](O)[C@H]2O)=C1
- 4alpha-hydroxyformyl-4beta-methyl-5alpha-cholest-8-en-3beta-ol (MNXM726079; chebi:87046), C29H48O2, charge 0, SMILES CC(C)CCC[C@@H](C)[C@H]1CC[C@H]2C3=C(CC[C@]12C)[C@@]1(C)CC[C@H](O)[C@@](C)(C=O)[C@@H]1CC3
- 4alpha-hydroxymethyl-4beta-methyl-5alpha-cholest-8-en-3beta-ol (MNXM726095; chebi:87045), C29H50O2, charge 0, SMILES CC(C)CCC[C@@H](C)[C@H]1CC[C@H]2C3=C(CC[C@]12C)[C@@]1(C)CC[C@H](O)[C@@](C)(CO)[C@@H]1CC3
- O2 (MNXM735438; chebi:15379), O2, charge 0, SMILES O=O
- NADPH (MNXM738702; chebi:57783), C21H26N7O17P3, charge -4, SMILES NC(=O)C1=CN([C@@H]2O[C@H](COP(=O)([O-])OP(=O)([O-])OC[C@H]3O[C@@H](N4C=NC5=C4N=CN=C5N)[C@H](OP(=O)([O-])[O-])[C@@H]3O)[C@@H](O)[C@H]2O)C=CC1

The same reaction in each source database:
- ModelSEED: NADPH + O2 + 4alpha-hydroxymethyl-4beta-methyl-5alpha-cholesta-8-en-3beta-ol = NADP + 4alpha-formyl-4beta-methyl-5alpha-cholesta-8-en-3beta-ol

Names: RXN66-16-(NADP); reac_1219

Source identifiers: ModelSEED rxn31020
MetaNetX MNXR179584
